Slc6a8+Gad2
Organism: Mus musculus

Receptors in cell-cell communication lists:
1. Gabbr1 (Gamma-aminobutyric acid type B receptor subunit 1): listed by CellChatDB v2; GABA-B signalling; non-protein signaling; PMID 32871173, 30541966
2. Gabbr2 (Gamma-aminobutyric acid type B receptor subunit 2): listed by CellChatDB v2; GABA-B signalling; non-protein signaling; PMID 32871173, 30541966
3. Gabra1+Gabrb2: listed by CellChatDB v2; GABA-A signalling; non-protein signaling; PMID 34417930, 23038269
4. Gabra1+Gabrb2+Gabrd: listed by CellChatDB v2; GABA-A signalling; non-protein signaling; PMID 34417930, 23038269
5. Gabra1+Gabrb2+Gabrg2: listed by CellChatDB v2; GABA-A signalling; non-protein signaling; PMID 34417930, 23038269
6. Gabra1+Gabrb3: listed by CellChatDB v2; GABA-A signalling; non-protein signaling; PMID 34417930, 23038269
7. Gabra1+Gabrb3+Gabrg2: listed by CellChatDB v2; GABA-A signalling; non-protein signaling; PMID 34417930, 23038269
8. Gabra2+Gabrb3+Gabrg2: listed by CellChatDB v2; GABA-A signalling; non-protein signaling; PMID 34417930, 23038269
9. Gabra3+Gabrb3+Gabre: listed by CellChatDB v2; GABA-A signalling; non-protein signaling; PMID 34417930, 23038269
10. Gabra3+Gabrb3+Gabrg2: listed by CellChatDB v2; GABA-A signalling; non-protein signaling; PMID 34417930, 23038269
11. Gabra3+Gabrb3+Gabrq: listed by CellChatDB v2; GABA-A signalling; non-protein signaling; PMID 34417930, 23038269
12. Gabra4+Gabrb2+Gabrd: listed by CellChatDB v2; GABA-A signalling; non-protein signaling; PMID 34417930, 23038269
13. Gabra4+Gabrb3+Gabrd: listed by CellChatDB v2; GABA-A signalling; non-protein signaling; PMID 34417930, 23038269
14. Gabra4+Gabrb3+Gabrg2: listed by CellChatDB v2; GABA-A signalling; non-protein signaling; PMID 34417930, 23038269
15. Gabra5+Gabrb3+Gabrg2: listed by CellChatDB v2; GABA-A signalling; non-protein signaling; PMID 34417930, 23038269
16. Gabra6+Gabrb3+Gabrd: listed by CellChatDB v2; GABA-A signalling; non-protein signaling; PMID 34417930, 23038269
17. Gabra6+Gabrb3+Gabrg2: listed by CellChatDB v2; GABA-A signalling; non-protein signaling; PMID 34417930, 23038269